EC 5.1.3.B12: Agrobacterium tumefaciens D-psicose 3-epimerase (BRENDA) (part 1 of 2)
Reaction: D-psicose = D-fructose
Class: Isomerases > Racemases and epimerases > Acting on carbohydrates and derivatives
Synonyms: Atu4750, DPEase

Kim, H.J.; Hyun, E.K.; Kim, Y.S.; Lee, Y.J.; Oh, D.K. Characterization of an Agrobacterium tumefaciens D-psicose 3-epimerase that converts D-fructose to D-psicose (2006), Appl. Environ. Microbiol., 72, 981-985.
Organisms: Agrobacterium tumefaciens, Agrobacterium tumefaciens ATCC 33970
Protein: dpe (A9CH28) [Agrobacterium tumefaciens, Agrobacterium tumefaciens ATCC 33970]
Substrates and products: D-fructose <=> D-psicose (the catalytic efficiency of the enzyme for D-psicose is 586fold higher than that for D-tagatose. The equilibrium ratio between D-psicose and D-fructose is 32:68 at 30°C. D-Psicose is produced at 230 g/l from 700-g/l D-fructose at 50°C after 100 min, corresponding to a conversion yield of 32.9%) [Agrobacterium tumefaciens, Agrobacterium tumefaciens ATCC 33970]; D-psicose <=> D-fructose (the catalytic efficiency of the enzyme for D-psicose is 586fold higher than that for D-tagatose. The equilibrium ratio between D-psicose and D-fructose is 32:68 at 30°C. D-Psicose is produced at 230 g/l from 700-g/l D-fructose at 50°C after 100 min, corresponding to a conversion yield of 32.9%) [Agrobacterium tumefaciens, Agrobacterium tumefaciens ATCC 33970]; no activity on D-fructose-6-phosphate or D-ribulose-5-phosphate [Agrobacterium tumefaciens, Agrobacterium tumefaciens ATCC 33970]
Metals and ions: Co2+ (1 mM, 2.7fold increase in the epimerization rate from D-fructose to D-psicose) [Agrobacterium tumefaciens]; Mn2+ (1 mM, 2.7fold increase in the epimerization rate from D-fructose to D-psicose) [Agrobacterium tumefaciens]
Inhibitors (-): Cu2+ (1 mM, 98% inhibition) [Agrobacterium tumefaciens]; EDTA (activity of D-psicose 3-epimerase is 20% after the removal of metal ions by treatment with EDTA) [Agrobacterium tumefaciens]; Zn2+ (1 mM, 96% inhibition) [Agrobacterium tumefaciens]
KM: 1-2 mM for D-psicose (pH 8.0, 50°C) [Agrobacterium tumefaciens]; 2-4 mM for D-fructose (pH 8.0, 50°C) [Agrobacterium tumefaciens]
kcat: 2068 s-1 for D-fructose (pH 8.0, 50°C) [Agrobacterium tumefaciens]; 2381 s-1 for D-psicose (pH 8.0, 50°C) [Agrobacterium tumefaciens]
kcat/KM: 85 mM-1 s-1 for D-fructose (pH 8.0, 50°C) [Agrobacterium tumefaciens]; 205 mM-1 s-1 for D-psicose (pH 8.0, 50°C) [Agrobacterium tumefaciens]
Subunits: tetramer (4 * 33071, MALDI-TOF MS) [Agrobacterium tumefaciens]; tetramer (4 * 33093, calculated from sequence) [Agrobacterium tumefaciens]
Molecular weight: 33071 Da (4 * 33071, MALDI-TOF MS) [Agrobacterium tumefaciens]; 33093 Da (4 * 33093, calculated from sequence) [Agrobacterium tumefaciens]; 132000 Da (gel filtration) [Agrobacterium tumefaciens]
pH optimum: 8 [Agrobacterium tumefaciens]
Temperature optimum: 50 °C [Agrobacterium tumefaciens]
Thermal stability: 45 °C (250 min, stable. Half-life is 1265 min) [Agrobacterium tumefaciens]; 50 °C (half-life: 63.5 min) [Agrobacterium tumefaciens]; 55 °C (half-life: 8.9 min) [Agrobacterium tumefaciens]; 60 °C (half-life: 3.99 min) [Agrobacterium tumefaciens]
Cloning: expression in Escherichia coli. It has no significant sequence similarities to D-tagatose 3-epimerase. It is genetically different from other sugar epimerases [Agrobacterium tumefaciens]

Choi, J.G.; Ju, Y.H.; Yeom, S.J.; Oh, D.K. Improvement in the thermostability of D-psicose 3-epimerase from Agrobacterium tumefaciens by random and site-directed mutagenesis (2011), Appl. Environ. Microbiol., 77, 7316-7320.
Organisms: Agrobacterium tumefaciens, Agrobacterium tumefaciens ATCC 33970
Protein: dpe (A9CH28) [Agrobacterium tumefaciens, Agrobacterium tumefaciens ATCC 33970]
Substrates and products: D-fructose -> D-psicose [Agrobacterium tumefaciens, Agrobacterium tumefaciens ATCC 33970]
KM: 31 mM for D-fructose (pH 8.0, 50°C, mutant enzyme I33L/S213C) [Agrobacterium tumefaciens]; 40 mM for D-fructose (pH 8.0, 50°C, mutant enzyme I33L) [Agrobacterium tumefaciens]; 42 mM for D-fructose (pH 8.0, 50°C, mutant enzyme S213C) [Agrobacterium tumefaciens]; 44 mM for D-fructose (pH 8.0, 50°C, wild-type enzyme) [Agrobacterium tumefaciens]
kcat: 68.3 s-1 for D-fructose (pH 8.0, 50°C, mutant enzyme I33L/S213C) [Agrobacterium tumefaciens]; 70 s-1 for D-fructose (pH 8.0, 50°C, mutant enzyme I33L) [Agrobacterium tumefaciens]; 70 s-1 for D-fructose (pH 8.0, 50°C, mutant enzyme S213C) [Agrobacterium tumefaciens]; 71.6 s-1 for D-fructose (pH 8.0, 50°C, wild-type enzyme) [Agrobacterium tumefaciens]
kcat/KM: 1.65 mM-1 s-1 for D-fructose (pH 8.0, 50°C, wild-type enzyme) [Agrobacterium tumefaciens]; 1.68 mM-1 s-1 for D-fructose (pH 8.0, 50°C, mutant enzyme S213C) [Agrobacterium tumefaciens]; 1.75 mM-1 s-1 for D-fructose (pH 8.0, 50°C, mutant enzyme I33L) [Agrobacterium tumefaciens]; 2.23 mM-1 s-1 for D-fructose (pH 8.0, 50°C, mutant enzyme I33L/S213C) [Agrobacterium tumefaciens]
Variants: G67C (the variant shows remarkably decreased specific activity) [Agrobacterium tumefaciens]; I33E (the enzyme variant shows no activity) [Agrobacterium tumefaciens]; I33K (the enzyme variant shows no activity) [Agrobacterium tumefaciens]; I33L (increase of 5°C in the temperature for maximal enzyme activity, increase of 7.2-fold in the half-life at 50°C, and increase of 4.3°C in apparent melting temperature, respectively, compared with the wild-type enzyme) [Agrobacterium tumefaciens]; I33L/S213C (increase of 7.5°C in the temperature for maximal enzyme activity, increase of 29.9-fold in the half-life at 50°C, and increase of 7.6°C in apparent melting temperature, respectively, compared with the wild-type enzyme. After 8 or 16 days, the enzyme activity gradually decreases, and the conversion yields with and without borate are reduced to 22 and 9.6%, respectively, at 30 days. In contrast, the activity of the immobilized I33L/S213C variant with and without borate does not decrease during the operation time of 30 days) [Agrobacterium tumefaciens]; I33P (the enzyme variant shows no activity) [Agrobacterium tumefaciens]; S213C (increase of 2.5°C in the temperature for maximal enzyme activity, increase of 3.3-fold in the half-life at 50°C, and increase of 3.1°C in apparent melting temperature, respectively, compared with the wild-type enzyme. Immobilized wild-type enzyme with and without borate maintains activity for 8 days at a conversion yield of 70% (350 g/l psicose) and for 16 days at a conversion yield of 30% (150 g/l psicose), respectively) [Agrobacterium tumefaciens]; S213E (decrease of 7.2°C in half-life at 55°C) [Agrobacterium tumefaciens]; S213K (the variant shows no activity) [Agrobacterium tumefaciens]; S213M (decrease of 6.8°C in half-life at 55°C) [Agrobacterium tumefaciens]; S213P (decrease of 6°C in half-life at 55°C) [Agrobacterium tumefaciens]; S213T (decrease of 5°C in half-life at 55°C) [Agrobacterium tumefaciens]; S8T (the variant displays 29% of the wild-type activity) [Agrobacterium tumefaciens]; V96A (the variant displays 51% of the wild-type activity) [Agrobacterium tumefaciens]
pH optimum: 8 (assay at) [Agrobacterium tumefaciens]
Temperature optimum: 50 °C (assay at) [Agrobacterium tumefaciens]
Thermal stability: 50 °C (the wild-type, S213C, I33L, and I33L S213C variant enzymes have half-lives of 62, 202, 445, and 1,853 min at 50°C, respectively) [Agrobacterium tumefaciens]; 55 °C (half-life of wild-type enzyme: 10 min, half-lives of mutant enzymes: G67C (132 min), I33L (64 min), S213C (28 min), V96A (18 min), S8T (15 min), S213P (6 min), S213T (5 min), S213M (3.2 min), S213E (2.8 min)) [Agrobacterium tumefaciens]; 60.5 °C (melting temperature of wild-type enzyme) [Agrobacterium tumefaciens]; 63.6 °C (melting temperature of S213C enzyme) [Agrobacterium tumefaciens]; 64.8 °C (melting temperature of I33L enzyme) [Agrobacterium tumefaciens]; 68.1 °C (melting temperature of S213C enzyme) [Agrobacterium tumefaciens]

Gu, L.; Zhang, J.; Liu, B.; Wu, C.; Du, G.; Chen, J. High-level extracellular production of D-psicose-3-epimerase with recombinant Escherichia coli by a two-stage glycerol feeding approach (2013), Bioprocess Biosyst. Eng., 36, 1767-1777.
Organisms: Agrobacterium tumefaciens, Agrobacterium tumefaciens C58 / ATCC 33970
Substrates and products: D-fructose -> D-psicose [Agrobacterium tumefaciens, Agrobacterium tumefaciens C58 / ATCC 33970]
Localisation: extracellular (high-level extracellular production of D-psicose-3-epimerase with recombinant Escherichia coli. Addition of glycine has a positive effect on the extracellular production of the enzyme) [Agrobacterium tumefaciens]
Cloning: the gene AAL45544.1 from Agrobacterium tumefaciens str. C58 is modified by artificial synthesis for overexpression in Escherichial coli, expression in Escherichia coli [Agrobacterium tumefaciens]

Kim, H.J.; Lim, B.C.; Yeom, S.J.; Kim, Y.S.; Kim, D.; Oh, D.K. Roles of Ile66 and Ala107 of D-psicose 3-epimerase from Agrobacterium tumefaciens in binding O6 of its substrate, D-fructose (2009), Biotechnol. Lett., 32, 113-118.
Organisms: Agrobacterium tumefaciens, Agrobacterium tumefaciens ATCC 33970
Protein: dpe (A9CH28) [Agrobacterium tumefaciens, Agrobacterium tumefaciens ATCC 33970]
Substrates and products: D-fructose <=> D-psicose [Agrobacterium tumefaciens, Agrobacterium tumefaciens ATCC 33970]; D-psicose <=> D-fructose [Agrobacterium tumefaciens, Agrobacterium tumefaciens ATCC 33970]; D-sorbose <=> D-tagatose [Agrobacterium tumefaciens, Agrobacterium tumefaciens ATCC 33970]; D-tagatose <=> D-sorbose [Agrobacterium tumefaciens, Agrobacterium tumefaciens ATCC 33970]
KM: 1-7 mM for D-fructose (pH 8.0, 45°C, mutant enzyme I66V) [Agrobacterium tumefaciens]; 3-5 mM for D-fructose (pH 8.0, 45°C, mutant enzyme I66F) [Agrobacterium tumefaciens]; 6-11 mM for D-tagatose (pH 8.0, 45°C, mutant enzyme I66C) [Agrobacterium tumefaciens]; 11 mM for D-fructose (pH 8.0, 45°C, mutant enzyme I66L) [Agrobacterium tumefaciens]; 16 mM for D-fructose (pH 8.0, 45°C, mutant enzyme I66W) [Agrobacterium tumefaciens]; 19 mM for D-fructose (pH 8.0, 45°C, mutant enzyme I66C) [Agrobacterium tumefaciens]; 22 mM for D-fructose (pH 8.0, 45°C, mutant enzyme I66A) [Agrobacterium tumefaciens]; 22 mM for D-fructose (pH 8.0, 45°C, mutant enzyme I66Y) [Agrobacterium tumefaciens]; 28 mM for D-fructose (pH 8.0, 45°C, mutant enzyme I66G) [Agrobacterium tumefaciens]; 33 mM for D-fructose (pH 8.0, 45°C, wild-type enzyme) [Agrobacterium tumefaciens]; 36 mM for D-fructose (pH 8.0, 45°C, mutant enzyme A107V) [Agrobacterium tumefaciens]; 67 mM for D-fructose (pH 8.0, 45°C, mutant enzyme A107I) [Agrobacterium tumefaciens]; 91 mM for D-tagatose (pH 8.0, 45°C, wild-type enzyme) [Agrobacterium tumefaciens]; 140 mM for D-fructose (pH 8.0, 45°C, mutant enzyme A107P) [Agrobacterium tumefaciens]; 213 mM for D-tagatose (pH 8.0, 45°C, mutant enzyme I66W) [Agrobacterium tumefaciens]; 429 mM for D-tagatose (pH 8.0, 45°C, mutant enzyme A107P) [Agrobacterium tumefaciens]; 694 mM for D-tagatose (pH 8.0, 45°C, mutant enzyme I66F) [Agrobacterium tumefaciens]; 696 mM for D-tagatose (pH 8.0, 45°C, mutant enzyme I66Y) [Agrobacterium tumefaciens]; 1146 mM for D-tagatose (pH 8.0, 45°C, mutant enzyme I66V) [Agrobacterium tumefaciens]; 1369 mM for D-tagatose (pH 8.0, 45°C, mutant enzyme I66G) [Agrobacterium tumefaciens]; 1408 mM for D-tagatose (pH 8.0, 45°C, mutant enzyme I66L) [Agrobacterium tumefaciens]; 1640 mM for D-tagatose (pH 8.0, 45°C, mutant enzyme I66A) [Agrobacterium tumefaciens]
kcat: 11 s-1 for D-tagatose (pH 8.0, 45°C, mutant enzyme I66W) [Agrobacterium tumefaciens]; 23 s-1 for D-tagatose (pH 8.0, 45°C, mutant enzyme I66A) [Agrobacterium tumefaciens]; 26 s-1 for D-fructose (pH 8.0, 45°C, mutant enzyme A107V) [Agrobacterium tumefaciens]; 33 s-1 for D-tagatose (pH 8.0, 45°C, mutant enzyme I66G) [Agrobacterium tumefaciens]; 44 s-1 for D-tagatose (pH 8.0, 45°C, mutant enzyme I66C) [Agrobacterium tumefaciens]; 50 s-1 for D-tagatose (pH 8.0, 45°C, mutant enzyme I66L) [Agrobacterium tumefaciens]; 56 s-1 for D-tagatose (pH 8.0, 45°C, mutant enzyme I66Y) [Agrobacterium tumefaciens]; 62 s-1 for D-fructose (pH 8.0, 45°C, mutant enzyme I66C) [Agrobacterium tumefaciens]; 64 s-1 for D-tagatose (pH 8.0, 45°C, mutant enzyme I66F) [Agrobacterium tumefaciens]; 72 s-1 for D-fructose (pH 8.0, 45°C, mutant enzyme I66Y) [Agrobacterium tumefaciens]; 88 s-1 for D-fructose (pH 8.0, 45°C, mutant enzyme A107I) [Agrobacterium tumefaciens]; 88 s-1 for D-fructose (pH 8.0, 45°C, mutant enzyme I66V) [Agrobacterium tumefaciens]; 100 s-1 for D-tagatose (pH 8.0, 45°C, mutant enzyme I66V) [Agrobacterium tumefaciens]; 116 s-1 for D-fructose (pH 8.0, 45°C, mutant enzyme I66W) [Agrobacterium tumefaciens]; 136 s-1 for D-tagatose (pH 8.0, 45°C, mutant enzyme A107P) [Agrobacterium tumefaciens]; 152 s-1 for D-fructose (pH 8.0, 45°C, mutant enzyme I66G) [Agrobacterium tumefaciens]; 168 s-1 for D-fructose (pH 8.0, 45°C, mutant enzyme I66F) [Agrobacterium tumefaciens]; 176 s-1 for D-fructose (pH 8.0, 45°C, mutant enzyme I66L) [Agrobacterium tumefaciens]; 194 s-1 for D-tagatose (pH 8.0, 45°C, wild-type enzyme) [Agrobacterium tumefaciens]; 308 s-1 for D-fructose (pH 8.0, 45°C, mutant enzyme I66A) [Agrobacterium tumefaciens]; 341 s-1 for D-fructose (pH 8.0, 45°C, wild-type enzyme) [Agrobacterium tumefaciens]; 996 s-1 for D-fructose (pH 8.0, 45°C, mutant enzyme A107P) [Agrobacterium tumefaciens]
kcat/KM: 0.014 mM-1 s-1 for D-tagatose (pH 8.0, 45°C, mutant enzyme I66A) [Agrobacterium tumefaciens]; 0.024 mM-1 s-1 for D-tagatose (pH 8.0, 45°C, mutant enzyme I66G) [Agrobacterium tumefaciens]; 0.036 mM-1 s-1 for D-tagatose (pH 8.0, 45°C, mutant enzyme I66L) [Agrobacterium tumefaciens]; 0.05 mM-1 s-1 for D-tagatose (pH 8.0, 45°C, mutant enzyme I66W) [Agrobacterium tumefaciens]; 0.072 mM-1 s-1 for D-tagatose (pH 8.0, 45°C, mutant enzyme I66C) [Agrobacterium tumefaciens]; 0.08 mM-1 s-1 for D-tagatose (pH 8.0, 45°C, mutant enzyme I66Y) [Agrobacterium tumefaciens]; 0.087 mM-1 s-1 for D-tagatose (pH 8.0, 45°C, mutant enzyme I66V) [Agrobacterium tumefaciens]; 0.09 mM-1 s-1 for D-tagatose (pH 8.0, 45°C, mutant enzyme I66F) [Agrobacterium tumefaciens]; 0.32 mM-1 s-1 for D-tagatose (pH 8.0, 45°C, mutant enzyme A107P) [Agrobacterium tumefaciens]; 0.72 mM-1 s-1 for D-fructose (pH 8.0, 45°C, mutant enzyme A107V) [Agrobacterium tumefaciens]; 1.3 mM-1 s-1 for D-fructose (pH 8.0, 45°C, mutant enzyme A107I) [Agrobacterium tumefaciens]; 2.1 mM-1 s-1 for D-tagatose (pH 8.0, 45°C, wild-type enzyme) [Agrobacterium tumefaciens]; 3.3 mM-1 s-1 for D-fructose (pH 8.0, 45°C, mutant enzyme I66C) [Agrobacterium tumefaciens]; 3.3 mM-1 s-1 for D-fructose (pH 8.0, 45°C, mutant enzyme I66Y) [Agrobacterium tumefaciens]; 4.8 mM-1 s-1 for D-fructose (pH 8.0, 45°C, mutant enzyme I66F) [Agrobacterium tumefaciens]; 5.2 mM-1 s-1 for D-fructose (pH 8.0, 45°C, mutant enzyme I66V) [Agrobacterium tumefaciens]; 5.4 mM-1 s-1 for D-fructose (pH 8.0, 45°C, mutant enzyme I66G) [Agrobacterium tumefaciens]; 7 mM-1 s-1 for D-fructose (pH 8.0, 45°C, mutant enzyme A107P) [Agrobacterium tumefaciens]; 7.3 mM-1 s-1 for D-fructose (pH 8.0, 45°C, mutant enzyme I66W) [Agrobacterium tumefaciens]; 10 mM-1 s-1 for D-fructose (pH 8.0, 45°C, wild-type enzyme) [Agrobacterium tumefaciens]; 14 mM-1 s-1 for D-fructose (pH 8.0, 45°C, mutant enzyme I66A) [Agrobacterium tumefaciens]; 16 mM-1 s-1 for D-fructose (pH 8.0, 45°C, mutant enzyme I66L) [Agrobacterium tumefaciens]
Variants: A107I (7.7fold decrease in kcat/Km for D-fructose, no activity detected with D-tagatose) [Agrobacterium tumefaciens]; A107P (1.4fold decrease in kcat/Km for D-fructose, 6.6fold decrease in kcat/Km for D-tagatose) [Agrobacterium tumefaciens]; A107V (13.9fold decrease in kcat/Km for D-fructose, no activity detected with D-tagatose) [Agrobacterium tumefaciens]; I66A (1.4fold increase in kcat/Km for D-fructose, 150fold decrease in kcat/Km for D-tagatose) [Agrobacterium tumefaciens]; I66C (3fold decrease in kcat/Km for D-fructose, 29.2fold decrease in kcat/Km for D-tagatose) [Agrobacterium tumefaciens]; I66F (2.1fold decrease in kcat/Km for D-fructose, 23.3fold decrease in kcat/Km for D-tagatose) [Agrobacterium tumefaciens]; I66G (1.9fold decrease in kcat/Km for D-fructose, 87.5fold decrease in kcat/Km for D-tagatose) [Agrobacterium tumefaciens]; I66L (1.6fold increase in kcat/Km for D-fructose, 58,3fold decrease in kcat/Km for D-tagatose) [Agrobacterium tumefaciens]; I66V (1.9fold decrease in kcat/Km for D-fructose, 24fold decrease in kcat/Km for D-tagatose) [Agrobacterium tumefaciens]; I66W (1.4fold decrease in kcat/Km for D-fructose, 42fold decrease in kcat/Km for D-tagatose) [Agrobacterium tumefaciens]; I66Y (3fold decrease in kcat/Km for D-fructose, 26fold decrease in kcat/Km for D-tagatose) [Agrobacterium tumefaciens]
pH optimum: 8 (assay at) [Agrobacterium tumefaciens]
Temperature optimum: 45 °C (assay at) [Agrobacterium tumefaciens]
Names used: Atu4750 (locus name) [Agrobacterium tumefaciens]

Kim, H.J.; Yeom, S.J.; Kim, K.; Rhee, S.; Kim, D.; Oh, D.K. Mutational analysis of the active site residues of a D-psicose 3-epimerase from Agrobacterium tumefaciens (2010), Biotechnol. Lett., 32, 261-268.
Organisms: Agrobacterium tumefaciens, Agrobacterium tumefaciens ATCC 33970
Protein: dpe (A9CH28) [Agrobacterium tumefaciens, Agrobacterium tumefaciens ATCC 33970]
Substrates and products: D-fructose <=> D-psicose [Agrobacterium tumefaciens, Agrobacterium tumefaciens ATCC 33970]
Metals and ions: Mn2+ (the distances between the catalytic residues (Glu150 and Glu244) and Mn2+ are critical to the catalysis, and the negative charges of the metal-binding residues are important for interaction with metal ion) [Agrobacterium tumefaciens]
KM: 1-3 mM for D-psicose (pH 8.0, 45°C, wild-type enzyme) [Agrobacterium tumefaciens]; 33 mM for D-fructose (pH 8.0, 45°C, wild-type enzyme) [Agrobacterium tumefaciens]; 37 mM for D-psicose (pH 8.0, 45°C, mutant enzyme R215K) [Agrobacterium tumefaciens]; 48 mM for D-psicose (pH 8.0, 45°C, mutant enzyme E156D) [Agrobacterium tumefaciens]; 100 mM for D-fructose (pH 8.0, 45°C, mutant enzyme D183E) [Agrobacterium tumefaciens]; 100 mM for D-psicose (pH 8.0, 45°C, mutant enzyme W112F) [Agrobacterium tumefaciens]; 139 mM for D-fructose (pH 8.0, 45°C, mutant enzyme E156D) [Agrobacterium tumefaciens]; 270 mM for D-fructose (pH 8.0, 45°C, mutant enzyme W112F) [Agrobacterium tumefaciens]; 309 mM for D-fructose (pH 8.0, 45°C, mutant enzyme R215K) [Agrobacterium tumefaciens]; 427 mM for D-fructose (pH 8.0, 45°C, mutant enzyme H209A) [Agrobacterium tumefaciens]
kcat: 0.029 s-1 for D-fructose (pH 8.0, 45°C, mutant enzyme D183E) [Agrobacterium tumefaciens]; 4.9 s-1 for D-fructose (pH 8.0, 45°C, mutant enzyme R215K) [Agrobacterium tumefaciens]; 7.7 s-1 for D-fructose (pH 8.0, 45°C, mutant enzyme H209A) [Agrobacterium tumefaciens]; 17 s-1 for D-fructose (pH 8.0, 45°C, mutant enzyme E156D) [Agrobacterium tumefaciens]; 23 s-1 for D-psicose (pH 8.0, 45°C, mutant enzyme R215K) [Agrobacterium tumefaciens]; 26 s-1 for D-fructose (pH 8.0, 45°C, mutant enzyme W112F) [Agrobacterium tumefaciens]; 44 s-1 for D-psicose (pH 8.0, 45°C, mutant enzyme W112F) [Agrobacterium tumefaciens]; 46 s-1 for D-psicose (pH 8.0, 45°C, mutant enzyme E156D) [Agrobacterium tumefaciens]; 341 s-1 for D-fructose (pH 8.0, 45°C, wild-type enzyme) [Agrobacterium tumefaciens]; 478 s-1 for D-psicose (pH 8.0, 45°C, wild-type enzyme) [Agrobacterium tumefaciens]
kcat/KM: 0.00029 mM-1 s-1 for D-fructose (pH 8.0, 45°C, mutant enzyme D183E) [Agrobacterium tumefaciens]; 0.015 mM-1 s-1 for D-fructose (pH 8.0, 45°C, mutant enzyme R215K) [Agrobacterium tumefaciens]; 0.018 mM-1 s-1 for D-fructose (pH 8.0, 45°C, mutant enzyme H209A) [Agrobacterium tumefaciens]; 0.1 mM-1 s-1 for D-fructose (pH 8.0, 45°C, mutant enzyme W112F) [Agrobacterium tumefaciens]; 0.12 mM-1 s-1 for D-fructose (pH 8.0, 45°C, mutant enzyme E156D) [Agrobacterium tumefaciens]; 0.44 mM-1 s-1 for D-psicose (pH 8.0, 45°C, mutant enzyme W112F) [Agrobacterium tumefaciens]; 0.62 mM-1 s-1 for D-psicose (pH 8.0, 45°C, mutant enzyme R215K) [Agrobacterium tumefaciens]; 0.96 mM-1 s-1 for D-psicose (pH 8.0, 45°C, mutant enzyme E156D) [Agrobacterium tumefaciens]; 10 mM-1 s-1 for D-fructose (pH 8.0, 45°C, wild-type enzyme) [Agrobacterium tumefaciens]; 37 mM-1 s-1 for D-psicose (pH 8.0, 45°C, wild-type enzyme) [Agrobacterium tumefaciens]
Variants: E156D (mutant exhibits 63% of the wild-type activity) [Agrobacterium tumefaciens]; R215K (mutant exhibits 25% of the wild-type activity) [Agrobacterium tumefaciens]; W112A (mutant enzyme exhibits no detectable activity) [Agrobacterium tumefaciens]; W112F (mutant enzyme displays 19% of the wild type enzyme activity. kcat/Km for D-fructose is 100fold lower than wild-type value, kcat/Km fur D-psicose is 84fold lower than wild-type value) [Agrobacterium tumefaciens]; W112H (mutant enzyme displays 65% of the wild type enzyme activity) [Agrobacterium tumefaciens]; W112Y (mutant enzyme displays 54% of the wild type enzyme activity) [Agrobacterium tumefaciens]
pH optimum: 8 (assay at) [Agrobacterium tumefaciens]
Temperature optimum: 45 °C (assay at) [Agrobacterium tumefaciens]

Kim, K.; Kim, H.J.; Oh, D.K.; Cha, S.S.; Rhee, S. Crystal structure of D-psicose 3-epimerase from Agrobacterium tumefaciens and its complex with true substrate D-fructose: a pivotal role of metal in catalysis, an active site for the non-phosphorylated substrate, and its conformational changes (2006), J. Mol. Biol., 361, 920-931.
Organisms: Agrobacterium tumefaciens, Agrobacterium tumefaciens ATCC 33970
Protein: dpe (A9CH28) [Agrobacterium tumefaciens, Agrobacterium tumefaciens ATCC 33970]
Metals and ions: metal ion with octahedral coordination to two water molecules and four amino acid residues [Agrobacterium tumefaciens]
Variants: E150Q (inactive mutant enzyme) [Agrobacterium tumefaciens]; E244Q (inactive mutant enzyme) [Agrobacterium tumefaciens]
Subunits: tetramer (each monomer belongs to a TIM-barrel fold) [Agrobacterium tumefaciens]
Crystal structure: crystal structures of DPEase and its complex with the true substrate D-fructose. Diffraction-quality crystals of native and SeMet-enzyme are grown in 1415% (w/v) PEG 1000, 0.1 M imidazole (pH 8.0), 0.2 M calcium acetate within five days to overall dimensions of 0.4 mm * 0.28 mm * 0.28 mm [Agrobacterium tumefaciens]
Names used: DPEase (ambiguous) [Agrobacterium tumefaciens]

Patel, S.N.; Sharma, M.; Lata, K.; Singh, U.; Kumar, V.; Sangwan, R.S.; Singh, S.P. Improved operational stability of D-psicose 3-epimerase by a novel protein engineering strategy, and D-psicose production from fruit and vegetable residues (2016), Biores. Technol., 216, 121-127 .
Organisms: Agrobacterium tumefaciens, Agrobacterium tumefaciens EHA 105 / NCIM 2942
Protein: dpe (A9CH28) (strain C58 / ATCC 33970) [Agrobacterium tumefaciens, Agrobacterium tumefaciens EHA 105 / NCIM 2942]
Natural substrates and products: D-psicose <=> D-fructose [Agrobacterium tumefaciens, Agrobacterium tumefaciens EHA 105 / NCIM 2942]
Metals and ions: Co2+ (activates strongly at 1 mM) [Agrobacterium tumefaciens]; Mn2+ (activates strongly at 1 mM, even low levels of Mn2+ (0.025-0.1 mM) in the assay reaction are sufficient for enhancing the enzyme's activity) [Agrobacterium tumefaciens]; Mg2+, Fe2+ and Ba2+ at 1 mM have no significant effct on the activity [Agrobacterium tumefaciens]
Inhibitors (-): Ca2+ (strong inhibition at 1 mM) [Agrobacterium tumefaciens]; Cu2+ (almost complete inhibition at 1 mM) [Agrobacterium tumefaciens]; Ni2+ (almost complete inhibition at 1 mM) [Agrobacterium tumefaciens]; Zn2+ (almost complete inhibition at 1 mM) [Agrobacterium tumefaciens]
Variants: improved operational stability of D-psicose 3-epimerase by a protein engineering strategy by introduction of a SUMO fusion system, using Saccharomyces cerevisiae Smt3, as the N-terminal tag, which can significantly enhance operational stability and bioconversion efficiency of D-psicose 3-epimerase. The Smt3-D-psicose 3-epimerase conjugate system exhibits relatively better catalytic efficiency, and improved productivity in terms of space-time yields of about 8.5 kg/l/day, it can serve as a catalytic tool for the pilot scale production of the functional sugar, D-psicose, D-psicose production from fruit and vegetable remains and agro-industrial by-products, overview. The bioprocessing leads to achievement of D-psicose production to the extent of 25-35% conversion w/w of D-fructose contained in the sample [Agrobacterium tumefaciens]
Subunits: tetramer (4 * 45000, recombinant chimeric Smt3-D-psicose 3-epimerase conjugate, SDS-PAGE, 4 * 33000, recombinant wild-type enzyme, SDS-PAGE) [Agrobacterium tumefaciens]
Molecular weight: 132000 Da (recombinant wild-type enzyme, gel filtration) [Agrobacterium tumefaciens]; 180000 Da (recombinant chimeric Smt3-D-psicose 3-epimerase conjugate, gel filtration) [Agrobacterium tumefaciens]
pH optimum: 8 (recombinant and native enzyme) [Agrobacterium tumefaciens]
Temperature optimum: 50 °C (recombinant wild-type enzyme) [Agrobacterium tumefaciens]; 65 °C (recombinant chimeric enzyme) [Agrobacterium tumefaciens]
pH stability: 5-10 (purified recombinant chimeric enzyme, retains about 80% of the initial activity after 5 h, completely stable at pH 8.0) [Agrobacterium tumefaciens]
Thermal stability: 50 °C (purified recombinant chimeric enzyme, retains 45% of the initial activity after 12 h) [Agrobacterium tumefaciens]
Cloning: gene dpe, DNA and amino acid sequence determination and analysis, recombinant expression of the engineered chimeric Smt3-D-psicose 3-epimerase conjugate in Escherichia coli strain BL21 [Agrobacterium tumefaciens]
Purification: recombinant engineered Smt3-D-psicose 3-epimerase conjugate from Escherichia coli strain BL21 by nickel affinity and anion exchange chromatography [Agrobacterium tumefaciens]
Names used: D-psicose-3-epimerase [Agrobacterium tumefaciens]

Chen, X.; Wang, W.; Xu, J.; Yuan, Z.; Yuan, T.; Zhang, Y.; Liang, C.; He, M.; Guo, Y. Production of D-psicose from D-glucose by co-expression of D-psicose 3-epimerase and xylose isomerase (2017), Enzyme Microb. Technol., 105, 18-23 .
Organisms: Agrobacterium tumefaciens, Agrobacterium tumefaciens CGMCC 1.1488 / C58 / ATCC 33970
Protein: dpe (A9CH28) [Agrobacterium tumefaciens, Agrobacterium tumefaciens CGMCC 1.1488 / C58 / ATCC 33970]
Natural substrates and products: D-fructose <=> D-psicose [Agrobacterium tumefaciens, Agrobacterium tumefaciens CGMCC 1.1488 / C58 / ATCC 33970]; the xylose isomerase gene from Escherichia coli strain MG1665 and the D-psicose 3-epimerase gene from Agrobacterium tumefaciens CGMCC 1.1488 are coexpressed in Escherichia coli strain BL21(DE3). After 24 h incubation with the dual enzyme system at 40°C, the sugar conversion ratio from D-glucose to D-psicose reaches 10%. The optimal conditions are 50°C, pH 7.5 with Co2+ and Mg2+. The D-psicose yields from sugarcane bagasse and microalgae hydrolysate are 1.42 and 1.69 g/L, respectively [Agrobacterium tumefaciens, Agrobacterium tumefaciens CGMCC 1.1488 / C58 / ATCC 33970]
Metals and ions: Co2+ (highly activating, addition of Mg2+ to media containing Co2+ can further improve the conversion rate by 1.24fold, while Mg2+ alone is not activating) [Agrobacterium tumefaciens]
Variants: for production of D-psicose from D-glucose in an enzymatic process, the xylose isomerase gene from Escherichia coli strain MG1665 and the D-psicose 3-epimerase gene from Agrobacterium tumefaciens CGMCC 1.1488 are coexpressed in Escherichia coli strain BL21(DE3). After 24 h incubation with the dual enzyme system at 40°C, the sugar conversion ratio from D-glucose to D-psicose reaches 10%. The optimal conditions are 50°C, pH 7.5 with Co2+ and Mg2+. The D-psicose yields from sugarcane bagasse and microalgae hydrolysate are 1.42 and 1.69 g/L, respectively. Co2+ is strictly required. Method optimization and evaluation, overview [Agrobacterium tumefaciens]
pH optimum: 7.5 (assay at) [Agrobacterium tumefaciens]
Temperature optimum: 40 °C (assay at) [Agrobacterium tumefaciens]
Cloning: DNA and amino acid sequence determination and analysis of the D-psicose 3-epimerase gene, recombinant expression in Escherichia coli strain BL21(DE3), co-expression with xylose isomerase gene from Escherichia coli strain MG1665 from plasmid pET-28a-DPE-xylA [Agrobacterium tumefaciens]
Application: synthesis (the enzyme from Agrobacterium tumefaciens can be used for production of D-psicose in a coexpression system with xylose isomerase gene from Escherichia coli. Method optimization and evaluation, overview) [Agrobacterium tumefaciens]
Names used: DPEase [Agrobacterium tumefaciens]

Dedania, S.R.; Patel, M.J.; Patel, D.M.; Akhani, R.C.; Patel, D.H. Immobilization on graphene oxide improves the thermal stability and bioconversion efficiency of D-psicose 3-epimerase for rare sugar production (2017), Enzyme Microb. Technol., 107, 49-56 .
Organisms: Agrobacterium tumefaciens, Agrobacterium tumefaciens MTCC 609 / C58 / ATCC 33970
Protein: dpe (A9CH28) [Agrobacterium tumefaciens, Agrobacterium tumefaciens MTCC 609 / C58 / ATCC 33970]
Natural substrates and products: D-fructose <=> D-psicose [Agrobacterium tumefaciens, Agrobacterium tumefaciens MTCC 609 / C58 / ATCC 33970]
Specific activity: 66.89 µmol/min/mg (purified recombinant enzyme, pH 7.5, 60°C) [Agrobacterium tumefaciens]
Variants: immobilization of Agrobacterium tumefaciens DPEase (agtu-DPEase) on graphene oxide particles (GO-agtu-DPEase). Immobilization on graphene oxide improves the thermal stability and bioconversion efficiency of D-psicose 3-epimerase for rare sugar production. Graphene oxide immobilized agtu-DPEase (GO-agtu-DPEase) shows optima at pH 7.5 and 60°C. Significant improvement in thermal stability is observed with half-life of 720 min at 60°C while unbound (agtu) DPEase is stable for 3.99 min at 60°C. At equilibrium, the bioconversion efficiency is accounted 40:60 (D-psicose: D-fructose) for graphene oxide-immobilized DPEase which is higher than for the free agtu-DPEase (32:68). Graphene oxide immobilized DPEase shows bioconversion efficiency up to 10 cycles of reusability [Agrobacterium tumefaciens]
Subunits: x * 32000, recombinant His-tagged enzyme, SDS-PAGE [Agrobacterium tumefaciens]
pH optimum: 7.5 (recombinant graphene oxide-immobilized enzyme DPEase) [Agrobacterium tumefaciens]; 8 (free enzyme DPEase) [Agrobacterium tumefaciens]
Temperature optimum: 50 °C (free enzyme DPEase) [Agrobacterium tumefaciens]; 60 °C (recombinant graphene oxide-immobilized enzyme DPEase) [Agrobacterium tumefaciens]
Thermal stability: 60 °C (graphene oxide-immobilized enzyme DPEase has a half-life of 720 min, while unbound (agtu) DPEase is stable for 3.99 min) [Agrobacterium tumefaciens]
Cloning: gene agtu, recombinant expression of His6-tagged enzyme in Escherichia coli strain BL21(DE3) [Agrobacterium tumefaciens]
Purification: recombinant His6-tagged enzyme 1.59fold from Escherichia coli strain BL21(DE3) by nickel affinity chromatography, dialysis, and ultrafiltration [Agrobacterium tumefaciens]
Application: medicine (D-psicose (D-ribo-2-hexulose or D-allulose), a C3 epimer of D-fructose and considered as a rare sugar. It is regarded as a low calorie sweetener, an inhibitor of hepatic lipogenic enzymes, an activator of abdominal lipolysis and intestinal alpha-glycosidase enzymes D-psicose reduces the hyperglycemia, obesity, and hyperlipidemia and decrease the blood glucose level in type-2 diabetes) [Agrobacterium tumefaciens]; nutrition (D-psicose (D-ribo-2-hexulose or D-allulose), a C3 epimer of D-fructose and considered as a rare sugar. It is regarded as a low calorie sweetener, an inhibitor of hepatic lipogenic enzymes, an activator of abdominal lipolysis and intestinal alpha-glycosidase enzymes D-psicose reduces the hyperglycemia, obesity, and hyperlipidemia and decrease the blood glucose level in type-2 diabetes) [Agrobacterium tumefaciens]; synthesis (the enzyme can be used for synthesis of D-psicose (D-ribo-2-hexulose or D-allulose), a C3 epimer of D-fructose and considered as a rare sugar) [Agrobacterium tumefaciens]
Names used: agtu [Agrobacterium tumefaciens]; DPEase [Agrobacterium tumefaciens]